ARI1 (SGD:S000003125)
Organism: Saccharomyces cerevisiae S288C
Type: Gene Ontology causal activity model

Annotated activities:
- ARI1 has carbonyl reductase (NADPH) activity [direct assay: PMID 19577617]
- ARI1 has no recorded biological process [no data found: GO_REF:0000015]
- ARI1 has oxidoreductase activity [direct assay: PMID 14574691]
Other statements:
- ARI1 (located in cytoplasm) [high throughput direct assay: PMID 14562095]
- ARI1 (located in nucleus) [high throughput direct assay: PMID 14562095]
- carbonyl reductase (NADPH) activity